Model for tau pathogenesis
Molecular and cellular mechanisms underlying the pathogenesis of Alzheimer’s disease. Tiantian Guo, et al. Mol Neurodegener. 2020;15:40. PMC7364557, Fig. 2

A model for tau pathogenesis. a Tau is a microtubule-binding protein, which can undergo various types of post-translational modifications (PTMs), such as phosphorylation and truncation. Under disease conditions, aberrant PTMs induces tau dissociation from microtubules, leading to tau aggregation and oligomer formation. Tau oligomers can further aggregate to form PHFs and NFTs in neurons. Tau aggregates can induce mitochondria fragmentation, impair synaptic vesicle mobility and release, thereby leading to presynaptic dysfunction. In addition, pathological tau species such as truncated tau and tau oligomers can be released to the extracellular environment via exosomes or directly from the plasma membrane. b Tau is normally distributed to compartments other than postsynaptic densities. Hyperphosphorylated and truncated tau species may enter postsynaptic compartments to consequently impair LTP by modulating Fyn/NMDAR complexes. Extracellular pathogenic tau species may be internalized in neurons through a HSPGs-mediated pathway to induce the aggregation of intracellular tau. c Extracellular tau can bind CX3CR1 receptors, and subsequently internalized by microglia for degradation. Alternatively, tau released from neurons can enter microglia through unknown mechanisms. Internalized tau may be modified and re-released from microglia to the extracellular space via exosomes, and then taken up by adjacent neurons to induce tau propagation. In addition, pathological tau species can activate microglial NF-κB and NLRP3 inflammasome pathways, leading to pro-inflammatory cytokine release. Excessive pro-inflammatory cytokines can increase the activity of tau kinases such as CDK5 and P38, thereby exacerbating tau hyperphosphorylation

Automatic matches of the figure's words to Homo sapiens gene names (unchecked): CX3CR1, NLRP3, FYN, CDK5
